NADH dehydrogenase (ubiquinone) 1 beta subcomplex subunit 9
KEGG ortholog K03965
Symbol: NDUFB9

Pathways
* Oxidative phosphorylation (map00190)
* Metabolic pathways (map01100)
* Thermogenesis (map04714)
* Retrograde endocannabinoid signaling (map04723)
* Non-alcoholic fatty liver disease (map04932)
* Alzheimer disease (map05010)
* Parkinson disease (map05012)
* Amyotrophic lateral sclerosis (map05014)
* Huntington disease (map05016)
* Prion disease (map05020)
* Pathways of neurodegeneration - multiple diseases (map05022)
* Chemical carcinogenesis - reactive oxygen species (map05208)
* Diabetic cardiomyopathy (map05415)

Modules
* NADH dehydrogenase (ubiquinone) 1 beta subcomplex (M00147)

Diseases
* Mitochondrial complex I deficiency (H00473)

Genes in model organisms
* Homo sapiens (human): NDUFB9
* Mus musculus (house mouse): Ndufb9
* Drosophila melanogaster (fruit fly): ND-B22
* Caenorhabditis elegans (nematode): C16A3.5
* Arabidopsis thaliana (thale cress): CIB22
* Rattus norvegicus (rat): Ndufb9
* Danio rerio (zebrafish): ndufb9
* Oryza sativa japonica (Japanese rice): 4342058

Cross-references
* TC: 3.D.1.6

References
* Ye Z and Connor JR. cDNA cloning by amplification of circularized first strand cDNAs reveals non-IRE-regulated iron-responsive mRNAs. Biochem Biophys Res Commun 275:223-7 (2000) doi:10.1006/bbrc.2000.3282
